Regulon: GlnR regulon
Organism: Streptococcus suis 05ZYH33
Source: RegPrecise 3
Regulator type: Transcription factor
Regulation mode: repressor
Size: 13 genes in 4 operons
Method: comparative genomics reconstruction; positions are relative to the first gene's start codon
Biological process: Nitrogen assimilation
Effector: Phosphorylated NtrB, signal histidine kinase
Regulator family: MerR
Regulator locus tag: SSU05_0159
Regulog: GlnR - Streptococcaceae

Regulated operons:
- glnP-glnP-glnP-glnQ. Site: ATGTCAGAAATTCTGACAT at -92 (score 6). Genes: glnP (SSU05_1026): Glutamine ABC transporter, permease and substrate-binding protein; glnP (SSU05_1027): Glutamine ABC transporter, permease and substrate-binding protein; glnP (SSU05_1028): Glutamine ABC transporter, permease and substrate-binding protein; glnQ (SSU05_1029): Glutamine ABC transporter, ATP-binding protein.
- glnR-glnA. Site: ATGTTATAAAATATAACAT at -266 (score 6.3). Genes: glnR (SSU05_0159): Nitrogen metabolism transcriptional regulator GlnR, MerR family; glnA (SSU05_0160): Glutamine synthetase type I (EC 6.3.1.2).
- citB-citZ. Site: ATGTTACAAAATATAACAT at -96 (score 6). Genes: citB (SSU05_1205): Aconitate hydratase (EC 4.2.1.3); citZ (SSU05_1204): Citrate synthase (EC 2.3.3.1).
- gluQ-gluH-gluM-gluM-gluP. Site: ATGTCACATTTTATAACAT at -111 (score 5.8). Genes: gluQ (SSU05_1361): Glutamate ABC transporter, ATP-binding protein; gluH (SSU05_1362): Glutamate ABC transporter, substrate-binding protein; gluM (SSU05_1363): Glutamate ABC transporter, permease protein 1; gluM (SSU05_1364): Glutamate ABC transporter, permease protein 1; gluP (SSU05_1365): Glutamate ABC transporter, permease protein 2.
